CblR regulon
Natronomonas pharaonis DSM 2160, RegPrecise 3

Biological process: Cobalamin biosynthesis
Regulog: CblR - Halobacteriales
Regulator type: Transcription factor
Size: 27 genes in 9 operons
Method: comparative genomics reconstruction; positions are relative to the first gene's start codon

Regulated operons:
- cobN-cbiC-cbiJ. Sites: TTGTCAATCACGGTTGTATT at -45 (score 4.6); AGAACAACCGGAGTTTATCA at -25 (score 4). Genes: cobN (NP1092A): CobN component of cobalt chelatase involved in B12 biosynthesis; cbiC (NP1090A): Cobalt-precorrin-8x methylmutase (EC 5.4.1.2); cbiJ (NP1088A): Cobalt-precorrin-6y C5-methyltransferase (EC 2.1.1.-).
- cobT-cbiA. Sites: TAATCAAGTATAGTTGTATT at -117 (score 5.4); ACAGCAATTCGGCTTGTACA at -97 (score 4.4); GGTTCAAGTACACTTGTCCA at -33 (score 4.1). Genes: cobT (NP0736A): Nicotinate-nucleotide--dimethylbenzimidazole phosphoribosyltransferase (EC 2.4.2.21); cbiA (NP0738A): Cobyrinic acid A,C-diamide synthase.
- cbiD-II. Sites: TGTACAAGCCGAATTGCTGT at -47 (score 4.4); AATACAACTATACTTGATTA at -27 (score 5.4). Genes: cbiD-II (NP0734A): B12 biosynthesis-related protein, possible CbiD equivalent.
- btuC-btuD. Site: AAACCAAGCCCAGTTGCAGC at -21 (score 4.2). Genes: btuC (NP3816A): Vitamin B12 ABC transporter, permease component BtuC; btuD (NP3818A): Vitamin B12 ABC transporter, ATPase component BtuD.
- nrdR-NP6164A-nrdB2-nrdA2. Sites: AAATCAAGTTCATTTGTACT at -137 (score 5); ACACCAATTTTATTTGGAAA at -117 (score 4.3). Genes: nrdR (NP6162A): Ribonucleotide reductase transcriptional regulator NrdR; NP6164A: hypothetical protein; nrdB2 (NP6166A): Ribonucleotide reductase of class Ia (aerobic), beta subunit (EC 1.17.4.1); nrdA2 (NP6168A): Ribonucleotide reductase of class Ia (aerobic), alpha subunit (EC 1.17.4.1).
- cbiH-cbiH-VNG1558H-VNG1559H-cbiK-VNG1562H. Site: ACAACAAGCACAATTGTTAT at -101 (score 5.2). Genes: cbiH (NP1116A): Cobalt-precorrin-3b C17-methyltransferase; cbiH (NP1114A): Cobalt-precorrin-3b C17-methyltransferase; VNG1558H (NP1112A): conserved cobalamin operon protein; VNG1559H (NP1110A): conserved cobalamin operon protein; cbiK (NP1108A): Sirohydrochlorin cobaltochelatase (EC 4.99.1.3) / Putative 2Fe-2S ferredoxin CbiW involved in B12 biosynthesis; VNG1562H (NP1106A): conserved cobalamin operon protein.
- cbiT-cbiL-cbiF-cbiG. Site: AGCACAACCAAAATTGTTTT at -46 (score 5.3). Genes: cbiT (NP1124A): Cobalt-precorrin-6y C15-methyltransferase [decarboxylating] (EC 2.1.1.-); cbiL (NP1122A): Cobalt-precorrin-2 C20-methyltransferase (EC 2.1.1.130); cbiF (NP1120A): Cobalt-precorrin-4 C11-methyltransferase (EC 2.1.1.133); cbiG (NP1118A): Cobalamin biosynthesis protein CbiG.
- btuF. Site: GCTGCAACTGGGCTTGGTTT at -57 (score 4.2). Genes: btuF (NP3814A): Vitamin B12 ABC transporter, B12-binding component BtuF.
- chlID-cbtB-cbtA-cbiX_2. Sites: TGATAAACTCCGGTTGTTCT at -29 (score 4); AATACAACCGTGATTGACAA at -9 (score 4.6). Genes: chlID (NP1094A): ChlI component of cobalt chelatase involved in B12 biosynthesis / ChlD component of cobalt chelatase involved in B12 biosynthesis; cbtB (NP1096A): Cobalt transporter subunit CbtB, putative; cbtA (NP1098A): Predicted cobalt transporter CbtA; cbiX_2 (NP1100A): conserved cobalamin cluster protein CbiX 2 (probable ferredoxin-like iron-sulfur protein).
